(Gal)3 (Glc)1 (GlcNAc)2 (LFuc)1
KEGG glycan G05264

## Properties
- Mass: 1219.1
- Composition: (Gal)3 (Glc)1 (GlcNAc)2 (LFuc)1

## Cross-references
- CCSD
- GlyTouCan: G06778YR
- JCGGDB: JCGG-STR011530
